hsa-miR-224-5p
Homo sapiens, DIANA-TarBase

Experimentally supported targets (162):
ACTN1, AHNAK, ALS2, ARFGEF1, ARHGAP35, ASH2L, ATF7, ATL3, AZIN1, BBX, BMP2K, BRD4, CALM3, CAMKMT, CBL, CBX5, CCAR1, CCDC144A, CCDC50, CDC42EP3, CDC50A, CDCP1, CDKN1A, CDKN2AIP, CEP192,
CHSY1, CPED1, CUL3, CYSTM1, DCN, DDX3X, DDX3Y, DDX59, DGCR8, DNAJA4, DNM1, DNTTIP2, DPY30, DUSP19, EDNRA, EIF4G2, ETS1, EYA4, FBXL4, FN1, FOXJ2, FYN, GALNT2, GAPDH, GCC1,
GID8, GIT2, GLUL, GOLIM4, GRB10, GRIK2, H4C5, HMGCLL1, HUWE1, IGF1R, IGF2R, IL6ST, IPO7, IQSEC1, IRF2BP2, ITPRID2, JMJD1C, KEAP1, KIAA1549, KPNB1, LBR, LIF, LIX1L, LRRC41, LY6G5B,
MAFF, MAN1A1, MAP3K20, MAPK6, MARCKS, MEX3C, MGAT4B, MIDN, MME, MYO1C, NEMP1, NFE2L2, NPIPA7, NPIPA8, NXF1, OSTF1, PER1, PGPEP1, PIKFYVE, PKDCC, PKN2, POU2F1, PRDX3, PRKAA1, PRKAR1A,
PRRC2A, PRRX1, PRXL2C, PTP4A2, PTPMT1, PTX3, PYGB, RASSF8, RBFOX2, RBPMS2, RCN2, RFFL, RIMOC1, RNF114, RRAGC, RRM2, RTN4, RUFY2, SCAF11, SEC61A1, SEPTIN2, SEPTIN7, SERPINE1, SERTAD2, SF3B1,
SGCB, SH3GLB1, SIAH2, SIKE1, SLC37A4, SMAD5, SMARCA5, SQSTM1, SREBF1, SRSF10, STMN1, SUMO1, SVIL, TALDO1, TAOK1, TASOR, TBC1D5, TCTN1, TFG, TIPARP, TLNRD1, TMBIM1, TOP2A, TP53INP1, TRIB1,
TRPC4AP, TTC17, TTC7B, TTYH3, TUBGCP6, USP9X, XPOT, XYLT1, ZEB2, ZNF282, ZNF800, ZSWIM6
